# 2alpha-Methyl-5alpha-androstane-3beta,17beta-diol
KEGG compound C15058

Properties
- Formula: C20H34O2
- Exact mass: 306.2559
- Mol weight: 306.48

Cross-references
- PubChem: 17396055
- NIKKAJI: J2.791.790I
